Text mining of the figure suggests these Homo sapiens genes: TNF, IFNG, SNAP25, F11, CANX, TAPBP, INTS6, LIPE, CTSB, CD4

Caption: Antigen processing and presentation pathway (KEGG: 04612) displaying gene regulation of AF vs. EU prostate differential expression analysis and the influence of lncRNAs identified using structural equivalence analyses. Red: upregulated and Blue: downregulated. Genes are presented as rectangles and lncRNAs as octagons
Paper: Unveiling Racial Disparities in Localized Prostate Cancer: A Systems-Level Exploration of the lncRNA Landscape. Rebecca A. Morgan, et al. Genes (Basel). 2025 Feb;16(2). PMC11855151, F9
Pathway figure: Antigen processing and presentation pathway (KEGG: 04612) displaying gene regulation of AF vs
